Regulated entity: GTF2F1
Type: protein
Organism: Homo sapiens
Identifier: P35269
Protein name: General transcription factor IIF subunit 1

Curated causal relations that act on it:
- GTF2F2 (General transcription factor IIF subunit 2) up-regulates the activity of GTF2F1 by binding.
  Evidence (PMID 11278533; Chlorocebus aethiops): Direct Interaction Between the Subunit RAP30 of Transcription Factor IIF (TFIIF) and RNA Polymerase Subunit 5, Which Contributes to the Association Between TFIIF and RNA Polymerase II. we showed that RPB5 binds RAP30 but not RAP74 and associates to TFIIF through the binding to RAP30.
- GTF2F1 (General transcription factor IIF subunit 1) down-regulates GTF2F1 by phosphorylation at Thr389 (RGNSRPGtPSAEGGS), Ser385 (GGSSRGNsRPGTPSA).
  Evidence (PMID 10428810; Homo sapiens): We show that tfiifalpha possesses a serine/threonine kinase activity, allowing an autophosphorylation of the two residues at position serine 385 and threonine 389. Mutation analysis strongly suggests that autophosphorylation of both sites regulates the transcription elongation process.